Relations of Homo sapiens RGS16 in PhosphoSitePlus, through Pathway Commons

RGS16 has its phosphorylation controlled by EGFR [PMID 11602604, 12588871]; LYN [PMID 11602604, 12588871]; SRC [PMID 11602604, 12588871].